Talmetacin (USAN/INN)
KEGG drug D05995

[Properties]
Formula: C27H20ClNO6
Exact mass: 489.0979
Mol weight: 489.90

[Efficacy]
Analgesic, Anti-inflammatory, Antipyretic

[Class]
Anti-inflammatory
DG01504  Nonsteroidal anti-inflammatory drug (NSAID)
DG01906  Anti-inflammatory drug, acetic acid derivatives
DG01899  Anti-inflammatory drug, indoleacetic acid derivative

[Classification]
Drug groups > Anti-inflammatory > DG01504  Nonsteroidal anti-inflammatory drug (NSAID) > DG01906  Anti-inflammatory drug, acetic acid derivatives > DG01899  Anti-inflammatory drug, indoleacetic acid derivative

[Cross-references]
CAS: 67489-39-8
PubChem: 47207653
LigandBox: D05995
NIKKAJI: J126.248C
